Curated chemical-gene interactions, Comparative Toxicogenomics Database
Organism: Rattus norvegicus

The compound results in increased expression of protein:
- Nos1, Ptgs2 (PMID 10894794)
- Nos3 (PMID 16344378)
- Ramp1 (PMID 17308041)
- Slc18a1 (PMID 17244889)

The compound affects the expression of mRNA:
- Nos1, Ren (PMID 12424424)
- Ptgs2 (PMID 10691779)

The compound deficiency results in increased expression of protein:
- Agt (PMID 3028957)

The compound results in decreased phosphorylation of protein:
- Nos3 (PMID 16344378)

The compound results in increased phosphorylation of protein:
- Nos3 (PMID 16344378)

The compound affects the activity of protein:
- Ren (PMID 7009830)

The compound results in increased expression of mRNA:
- Slc18a1 (PMID 17244889)

Interactions in context:
- [Terbutaline results in increased activity of ADRB2 protein] which results in increased transport of the compound (PMID 20054151)
- acetovanillone inhibits the reaction [AGT protein results in decreased export of the compound] (PMID 14597645)
- AGT protein results in decreased export of the compound (PMID 14597645)
- tempol inhibits the reaction [AGT protein results in decreased export of the compound] (PMID 14597645)
- Valsartan inhibits the reaction [AGT protein results in decreased export of the compound] (PMID 14597645)
- the compound deficiency inhibits the reaction [ALB protein results in increased expression of CCL2 protein] (PMID 11340305)
- [the compound Chloride results in increased abundance of the compound] results in increased activity of [ATP12A protein binds to ATP1B1 protein] (PMID 16046397)
- [Terbutaline results in increased expression of ATP1A1 protein] which results in increased transport of the compound (PMID 19880505, 9700104)
- the compound deficiency inhibits the reaction [Amiloride results in decreased expression of CCL2 mRNA] (PMID 11340305)
- the compound deficiency inhibits the reaction [Amiloride results in decreased expression of CCL2 protein] (PMID 11340305)
- the compound deficiency inhibits the reaction [Lipopolysaccharides results in increased expression of CCL2 protein] (PMID 11340305)
- the compound deficiency inhibits the reaction [Ouabain results in increased expression of CCL2 mRNA] (PMID 11340305)
- the compound deficiency inhibits the reaction [Ouabain results in increased expression of CCL2 protein] (PMID 11340305)
- GH1 protein affects the transport of the compound (PMID 18388193)
- GH1 protein affects the transport of [the compound co-treated with Chlorides] (PMID 18388193)
- [GH1 protein co-treated with IGF1 protein] affects the transport of the compound (PMID 18388193)
- pegvisomant inhibits the reaction [GH1 protein results in increased transport of [the compound co-treated with Chlorides]] (PMID 18388193)
- the compound promotes the reaction [3,5-dihydroxyphenylglycine results in increased activity of GRM1 protein] (PMID 14622174)
- IGF1 protein affects the transport of [the compound co-treated with Chlorides] (PMID 18388193)
- [S-methylthiocitrulline results in decreased activity of NOS1 protein] which affects the abundance of the compound (PMID 12511180)
- POMC protein affects the abundance of the compound (PMID 2157753, 9535146)
- POMC protein modified form results in increased abundance of the compound (PMID 10100081)
- Spironolactone inhibits the reaction [POMC protein modified form results in increased abundance of the compound] (PMID 10100081)
- 7-nitroindazole affects the reaction [the compound affects the expression of PTGS2 mRNA] (PMID 10894794)
- 7-nitroindazole inhibits the reaction [the compound results in decreased expression of PTGS2 protein] (PMID 10894794)
- thiocitrulline analog affects the reaction [the compound affects the expression of PTGS2 mRNA] (PMID 10894794)
- Nitroprusside affects the reaction [the compound affects the activity of REN protein] (PMID 7009830)
- 2,3,5,6-tetrafluoro-4-methylbenzyl (Z)-(1RS)-cis-3-(2-chloro-3,3,3-trifluoroprop-1-enyl)-2,2-dimethylcyclopropanecarboxylate affects the reaction [SCN10A protein results in increased transport of the compound] (PMID 16051293)
- Allethrins affects the reaction [SCN10A protein results in increased transport of the compound] (PMID 16051293)
- bifenthrin affects the reaction [SCN10A protein results in increased transport of the compound] (PMID 16051293)
- cismethrin affects the reaction [SCN10A protein results in increased transport of the compound] (PMID 16051293)
- cyfluthrin affects the reaction [SCN10A protein results in increased transport of the compound] (PMID 16051293)
- cyhalothrin affects the reaction [SCN10A protein results in increased transport of the compound] (PMID 16051293)
- cypermethrin affects the reaction [SCN10A protein results in increased transport of the compound] (PMID 16051293)
- decamethrin affects the reaction [SCN10A protein results in increased transport of the compound] (PMID 16051293)
- fenpropathrin affects the reaction [SCN10A protein results in increased transport of the compound] (PMID 16051293)
- fenvalerate affects the reaction [SCN10A protein results in increased transport of the compound] (PMID 16051293)
- [Melitten results in increased expression of SCN10A protein] which results in increased transport of the compound (PMID 23264124)
- Permethrin affects the reaction [SCN10A protein results in increased transport of the compound] (PMID 16051293)
- SCN10A protein results in increased transport of the compound (PMID 16051293, 19026681)
- [Melitten results in increased expression of SCN11A protein] which results in increased transport of the compound (PMID 23264124)
- 2,3,5,6-tetrafluoro-4-methylbenzyl (Z)-(1RS)-cis-3-(2-chloro-3,3,3-trifluoroprop-1-enyl)-2,2-dimethylcyclopropanecarboxylate affects the reaction [[SCN2B protein co-treated with SCN1B protein co-treated with SCN8A protein mutant form] results in increased transport of the compound] (PMID 22465659)
- 2,3,5,6-tetrafluoro-4-methylbenzyl (Z)-(1RS)-cis-3-(2-chloro-3,3,3-trifluoroprop-1-enyl)-2,2-dimethylcyclopropanecarboxylate inhibits the reaction [[SCN2A protein co-treated with SCN2B protein co-treated with SCN1B protein] results in increased transport of the compound] (PMID 19026681)
- bioallethrin affects the reaction [[SCN2B protein co-treated with SCN1B protein co-treated with SCN8A protein mutant form] results in increased transport of the compound] (PMID 22465659)
- cyfluthrin affects the reaction [[SCN2A protein binds to SCN1B protein] which results in increased transport of the compound] (PMID 18538810)
- cypermethrin affects the reaction [[SCN2A protein binds to SCN1B protein] which results in increased transport of the compound] (PMID 18538810)
- decamethrin affects the reaction [[SCN2B protein co-treated with SCN1B protein co-treated with SCN8A protein mutant form] results in increased transport of the compound] (PMID 22465659)
- fenpropathrin affects the reaction [[SCN2A protein binds to SCN1B protein] which results in increased transport of the compound] (PMID 18538810)
- fenvalerate affects the reaction [[SCN2A protein binds to SCN1B protein] which results in increased transport of the compound] (PMID 18538810)
- [SCN2A protein binds to SCN1B protein] which affects the transport of the compound (PMID 9236205)
- [SCN2A protein binds to SCN1B protein] which results in increased transport of the compound (PMID 18538810)
- [SCN2A protein co-treated with SCN2B protein co-treated with SCN1B protein] results in increased transport of the compound (PMID 19026681)
- [SCN2B protein co-treated with SCN1B protein co-treated with SCN8A protein mutant form] results in increased transport of the compound (PMID 22465659)
- [SCN2B protein co-treated with SCN1B protein co-treated with SCN8A protein] results in increased transport of the compound (PMID 22465659)
- decamethrin affects the reaction [SCN2A protein mutant form results in increased transport of the compound] (PMID 19442819)
- decamethrin affects the reaction [SCN2A protein results in increased transport of the compound] (PMID 19442819)
- SCN2A protein mutant form results in increased transport of the compound (PMID 19442819)
- SCN2A protein results in increased transport of the compound (PMID 19442819)
- cyfluthrin affects the reaction [[SCN3A protein binds to SCN3B protein] which results in increased transport of the compound] (PMID 18538810)
- cypermethrin affects the reaction [[SCN3A protein binds to SCN3B protein] which results in increased transport of the compound] (PMID 18538810)
- fenpropathrin affects the reaction [[SCN3A protein binds to SCN3B protein] which results in increased transport of the compound] (PMID 18538810)
- fenvalerate affects the reaction [[SCN3A protein binds to SCN3B protein] which results in increased transport of the compound] (PMID 18538810)
- [SCN3A protein binds to SCN3B protein] which results in increased transport of the compound (PMID 18538810)
- SCN5A protein affects the transport of the compound (PMID 17065252)
- SLC13A4 protein affects the transport of [Sulfates co-treated with the compound] (PMID 16129486)
- SLC28A1 protein results in increased uptake of the compound (PMID 8700147)
- the compound affects the reaction [SLC5A6 results in increased transport of Biotin] (PMID 10516089)
- [Amiloride results in decreased activity of SLC9A2 protein] which results in decreased transport of the compound (PMID 10958346)
- Ammonia inhibits the reaction [SLC9A2 protein results in increased uptake of the compound] (PMID 10958346)
- [cariporide results in decreased activity of SLC9A2 protein] which results in decreased transport of the compound (PMID 10958346)
- SLC9A2 protein results in increased uptake of the compound (PMID 10958346)
- [3-(2-(3-guanidino-2-methyl-3-oxo-propenyl)-5-methylphenyl)-N-isopropylidene-2-methyl-acrylamide dihydrochloride results in decreased activity of SLC9A3 protein] which results in decreased transport of the compound (PMID 10710541)
- SLC9A3 protein results in increased uptake of the compound (PMID 10710541)
- TRPM4 protein results in increased transport of the compound (PMID 16966582)

Effects on cell and tissue processes:
- the compound deficiency promotes the reaction [palytoxin results in increased cell death], in Aorta, Myocytes, Smooth Muscle, Cell Line (PMID 16092085)
- the compound affects channel activity, in Dental Pulp, Stem Cells, Cells, Cultured, Extracellular Space (PMID 28758259)
- hesperetin inhibits the reaction [[[Streptozocin co-treated with Dietary Fats] affects monoatomic ion homeostasis] which results in decreased abundance of the compound], in Serum (PMID 34922902)
- Plant Extracts inhibits the reaction [[[Streptozocin co-treated with Dietary Fats] affects monoatomic ion homeostasis] which results in decreased abundance of the compound], in Serum (PMID 34922902)
- Quercetin inhibits the reaction [[[Streptozocin co-treated with Dietary Fats] affects monoatomic ion homeostasis] which results in decreased abundance of the compound], in Serum (PMID 34922902)
- [[Streptozocin co-treated with Dietary Fats] affects monoatomic ion homeostasis] which results in decreased abundance of the compound, in Serum (PMID 34922902)
- [[Zinc co-treated with Copper co-treated with Manganese co-treated with Potassium Dichromate co-treated with Nickel co-treated with Cadmium co-treated with Lead co-treated with Mercury] affects monoatomic ion homeostasis] which affects the abundance of the compound, in Serum (PMID 30090589)
- 6-Cyano-7-nitroquinoxaline-2,3-dione inhibits the reaction [the compound deficiency promotes the reaction [domoic acid results in increased positive regulation of neuron death]], in Cerebellar Cortex, Neurons, Cells, Cultured (PMID 29029261)
- the compound deficiency promotes the reaction [domoic acid results in increased positive regulation of neuron death], in Cerebellar Cortex, Neurons, Cells, Cultured (PMID 29029261)
- the compound results in increased positive regulation of sodium-dependent phosphate transport, in Mammary Glands, Animal (PMID 8845141)
- the compound results in increased positive regulation of urine volume, in Cerebrospinal Fluid (PMID 2804658)
- Calcium Carbonate inhibits the reaction [the compound results in increased regulation of blood pressure], in Cardiovascular System (PMID 2307805)
- [Indomethacin co-treated with the compound deficiency] results in decreased regulation of blood pressure, in Cardiovascular System (PMID 439781)
- [the compound co-treated with Streptozocin] results in increased regulation of blood pressure, in Cardiovascular System (PMID 17675792)
- the compound results in increased regulation of blood pressure, in Cardiovascular System (PMID 2307805)
- the compound results in increased renal sodium excretion, in Cerebrospinal Fluid (PMID 2804658)
- 5-aminoisoquinoline inhibits the reaction [[Cisplatin affects sodium ion homeostasis] which results in increased abundance of the compound], in Plasma (PMID 29599129)
- [Arsenic Trioxide results in decreased sodium ion homeostasis] which results in increased abundance of the compound, in Heart (PMID 28494415)
- Atropine inhibits the reaction [[Dichlorvos affects sodium ion homeostasis] which results in increased abundance of the compound], in Liver (PMID 39733793)
- [[bentazone co-treated with Dicamba] results in decreased sodium ion homeostasis] which results in increased abundance of the compound, in Serum (PMID 25863332)
- [bentazone results in decreased sodium ion homeostasis] which results in increased abundance of the compound, in Serum (PMID 25863332)
- bisacurone inhibits the reaction [[[Dietary Sugars co-treated with Dietary Fats co-treated with Streptozocin] affects sodium ion homeostasis] which results in decreased abundance of the compound], in Serum (PMID 36510688)
- [Cisplatin affects sodium ion homeostasis] which results in increased abundance of the compound, in Plasma (PMID 29599129)
- [[Dichlorodiphenyl Dichloroethylene co-treated with Dietary Fats] results in decreased sodium ion homeostasis] which results in decreased abundance of the compound, in Urine (PMID 28572628)
- [Dichlorvos affects sodium ion homeostasis] which results in increased abundance of the compound, in Liver (PMID 39733793)
- Dietary Fats promotes the reaction [[Permethrin affects sodium ion homeostasis] which results in decreased abundance of the compound], in Plasma (PMID 34224971)
- [[Dietary Sugars co-treated with Dietary Fats co-treated with Streptozocin] affects sodium ion homeostasis] which results in decreased abundance of the compound, in Serum (PMID 36510688)
- [Eugenol affects sodium ion homeostasis] which results in increased abundance of the compound, in Serum (PMID 39793947)
- Eugenol inhibits the reaction [[Arsenic Trioxide results in decreased sodium ion homeostasis] which results in increased abundance of the compound], in Heart (PMID 28494415)
- [gelsenicine affects sodium ion homeostasis] which results in decreased abundance of the compound, in Serum (PMID 35018838)
- Glyburide inhibits the reaction [[[Dietary Sugars co-treated with Dietary Fats co-treated with Streptozocin] affects sodium ion homeostasis] which results in decreased abundance of the compound], in Serum (PMID 36510688)
- Hesperidin inhibits the reaction [[Dichlorvos affects sodium ion homeostasis] which results in increased abundance of the compound], in Liver (PMID 39733793)
- [Isoproterenol affects sodium ion homeostasis] which results in increased abundance of the compound, in Heart (PMID 38439645)
- [Isoproterenol affects sodium ion homeostasis] which results in increased abundance of the compound, in Serum (PMID 38439645)
- [[Lithium co-treated with Pilocarpine] affects sodium ion homeostasis] which results in increased abundance of the compound, in Serum (PMID 35595036)
- p-coumaric acid inhibits the reaction [[Isoproterenol affects sodium ion homeostasis] which results in increased abundance of the compound], in Heart (PMID 38439645)
- p-coumaric acid inhibits the reaction [[Isoproterenol affects sodium ion homeostasis] which results in increased abundance of the compound], in Serum (PMID 38439645)
- [Permethrin affects sodium ion homeostasis] which results in decreased abundance of the compound, in Plasma (PMID 34224971)
- [Resveratrol results in increased sodium ion homeostasis] which results in increased abundance of the compound, in Blood (PMID 25895148)
- [tebuconazole affects sodium ion homeostasis] which results in decreased abundance of the compound, in Serum (PMID 32735800)
- [Valproic Acid results in increased sodium ion homeostasis] which results in decreased abundance of the compound, in Tissues (PMID 28693025)
- [the compound co-treated with Streptozocin] inhibits the reaction [Acetylcholine promotes the reaction [endothelium-dependent hyperpolarization factor results in increased vasodilation]], in Mesenteric Arteries (PMID 17675792)

Compound: Sodium (MeSH D012964)
